Organism: Picrophilus torridus (strain ATCC 700027 / DSM 9790 / JCM 10055 / NBRC 100828 / KAW 2/3)

Sub-pathway: S-adenosyl-L-methionine from L-methionine
Step 1 of 1: S-adenosylmethionine synthase, gene mat (PTO0744), UniProt Q6L123, EC 2.5.1.6
  L-methionine + ATP + H2O = S-adenosyl-L-methionine + phosphate + diphosphate [RHEA:21080]
  Cofactors: Mg(2+)
  Function: Catalyzes the formation of S-adenosylmethionine from methionine and ATP.
  Evidence for the pathway: by sequence model

Pathway: S-adenosyl-L-methionine biosynthesis (amino-acid biosynthesis) in Picrophilus torridus (strain ATCC 700027 / DSM 9790 / JCM 10055 / NBRC 100828 / KAW 2/3).
